Curated chemical-gene interactions, Comparative Toxicogenomics Database
Organism: Gallus gallus

The compound binds to protein:
- THRA, THRB (PMID 24375616)

Effects on cell and tissue processes:
- [nuciferine affects thyroid hormone metabolic process] which results in decreased abundance of the compound, in Plasma (PMID 33248627)

Compound: Thyroxine (MeSH D013974)
